Reaction: Xaa-Pro-Zaa (CHEBI:137048) + water (CHEBI:15377) => Dipeptide (Xaa-Pro) (CHEBI:4635) + alpha-amino acid (CHEBI:33704)

Mechanism proposal 1 (rating 3 of 3): The serine nuelcophile is activated by the Ser-His-Asp triad and attacks the carbonyl carbon of the peptide bond in a nucleophilic addition. The oxyanion initiates an elimination reaction that cleaves the peptide bond, releasing the new N-terminus of the protein, which protonates from the His of the catalytic triad. His740 deprotonates water, which attacks the carbonyl carbon bound to the catalytic Ser in a nucleophilic addition. The serine is then eliminated by the collapse of the oxyanion in a classical Ser-His-Asp type reaction.
Step 1. His740 in a Ser-His-Asp triad deprotonates Ser630.
Step 2. Ser730 attacks the carbonyl carbon of the peptide bond in a nucleophilic addition.
Step 3. The oxyanion initiates an elimination reaction that cleaves the peptide bond, releasing the new N-terminus of the protein, which protonates from His740.
Step 4. His740 deprotonates water, which attacks the carbonyl carbon bound to Ser630 in a nucleophilic addition.
Step 5. The oxyanion initiates an elimination that cleaves the acyl bond to Ser630, releasing the L-aminoacyl-Lproline product. Ser630 then deprotonates His740, regenerating the active site.
Chemical components: bimolecular nucleophilic addition, enzyme-substrate complex formation, intermediate terminated, overall product formed, native state of enzyme regenerated, enzyme-substrate complex cleavage, unimolecular elimination by the conjugate base, intermediate collapse, overall reactant used, intermediate formation, proton transfer
References: (PMID:15175333); (PMID:8102366); (PMID:12832764); (PMID:18227430)

Catalytic residues:
- Tyr631 (Tyr631 in PDB 1pfq chain A, CATH 3.40.50.1820), main-N: electrostatic stabiliser, hydrogen bond donor
- Tyr547 (Tyr547 in PDB 1pfq chain A, CATH 3.40.50.1820): electrostatic stabiliser, hydrogen bond donor
- Ser630 (Ser630 in PDB 1pfq chain A, CATH 3.40.50.1820): covalently attached, hydrogen bond acceptor, hydrogen bond donor, nucleofuge, nucleophile, proton acceptor, proton donor
- Asp708 (Asp708 in PDB 1pfq chain A, CATH 3.40.50.1820): activator, electrostatic stabiliser, hydrogen bond acceptor
- His740 (His740 in PDB 1pfq chain A, CATH 3.40.50.1820): electrostatic stabiliser, hydrogen bond acceptor, hydrogen bond donor, proton acceptor, proton donor

The enzyme is dipeptidyl-peptidase IV (EC 3.4.14.5), M-CSA entry 169. Reference protein: DPP4 (P27487) of Homo sapiens (Human).
Catalyses the release of an N-terminal dipeptide, Xaa-Yaa-|-Zaa-, from a polypeptide, preferentially when Yaa is Pro, provided Zaa is neither Pro nor hydroxyproline. An integral protein of the plasma membrane of lymphocytes and other mammalian cells, in peptidase family S9 (prolyl oligopeptidase family). The reaction is similar to that of the unrelated Xaa-Pro dipeptidyl-peptidase of lactococci.
